N4BP2L2-IT2 (Homo sapiens): relations recorded in Comparative Toxicogenomics Database

N4BP2L2-IT2 is affected by Lactic Acid [PMID 30851411]; aflatoxin B1 [PMID 27153756]; aristolochic acid A [PMID 33212167]; cisplatin [PMID 27392435]; pentanal [PMID 26079696]; sodium arsenite [PMID 29301061]; valproic acid [PMID 29154799].